Butanoate Metabolism in Thermotoga maritima MSB8
Subsystem of OptFlux repository model iTZ479, a genome-scale metabolic model of Thermotoga maritima MSB8. It holds 2 reactions and 2 genes.

1. butyrate kinase (BUTK)
   ATP + Butyrate (n-C4:0) → ADP + Butanoyl phosphate  (cytoplasm)
   Genes: TM_1754

2. phosphate butyryltransferase (PBUTT), EC 2.3.1.19
   Butanoyl-CoA + Phosphate ⇌ Butanoyl phosphate + CoA  (cytoplasm)
   Genes: TM_1755